Urea degradation in Mycolicibacterium smegmatis (strain ATCC 700084 / mc(2)155) (Mycobacterium smegmatis)

Class: Nitrogen metabolism

Sub-pathway: CO(2) and NH(3) from urea (urease route)
Step 1 of 1: Urease subunit gamma, gene ureA (MSMEG_3627), UniProt A0QYE2, EC 3.5.1.5
  urea + 2 H2O + H(+) = hydrogencarbonate + 2 NH4(+) [RHEA:20557]
  Location: Cytoplasm
  Evidence for the pathway: by sequence model
Step 1 of 1: Urease subunit alpha, gene ureC (MSMEG_3625), UniProt A0QYE0, EC 3.5.1.5
  urea + 2 H2O + H(+) = hydrogencarbonate + 2 NH4(+) [RHEA:20557]
  Cofactors: Ni cation
  Location: Cytoplasm
  Evidence for the pathway: by sequence model
